A lipid-related gene of Rattus norvegicus (LIPID MAPS Proteome Database).

KEGG pathways: Cerebroside and sulfatide biosynthesis; Metabolic pathways; Sphingolipid metabolism
GO function: galactosylceramide sulfotransferase activity (IEA)
GO process: galactosylceramide biosynthetic process (IEA); myelination (IEA); spermatogenesis (IEA)
GO component: Golgi apparatus (IEA); integral component of membrane (IEA)
Domains: Galactose-3-O-sulfotransferase; P-loop containing nucleoside triphosphate hydrolase

This is Gal3st1, galactose-3-O-sulfotransferase 1 (Rattus norvegicus).